Possible Homo sapiens genes, matched automatically to the figure's text: FYN, CBL, LAT, GRB2, GRP, JUN, ELK1, NFATC3, NFATC2, RELA

Caption: Genes in green and red are respectively under- and over-expressed in the DSS-gene signature. Genes in white are other genes present in the canonical pathway but absent from the DSS-gene signature. DSS: Dengue Shock Syndrome.
Paper: Genome-Wide Expression Profiling Deciphers Host Responses Altered during Dengue Shock Syndrome and Reveals the Role of Innate Immunity in Severe Dengue. Stéphanie Devignot, et al. PLoS One. 2010;5(7):e11671. PMC2907396, F3
Pathway figure: Genome-Wide Expression Profiling Deciphers Host Responses Altered during Dengue Shock Syndrome and Reveals the Role of Innate Immunity in Severe Dengue
